A compound

Properties:
Formula: C15H18O8
Exact mass: 326.1002
Mol weight: 326.30

Reactions:
UDP-glucose + cis-p-Coumarate <=> this compound + UDP (R05324, EC 2.4.1.209)

The compound described above: 4'-O-beta-D-Glucosyl-cis-p-coumarate
KEGG compound C06739

Cross-references:
PubChem: 8961
ChEBI: 16099 47892
KNApSAcK: C00031477
NIKKAJI: J640.320D
